Pathway: isopentenyl diphosphate biosynthesis via DXP pathway
Organism: Xanthomonas campestris pv. campestris (strain B100)

Class: Isoprenoid biosynthesis

Sub-pathway: isopentenyl diphosphate from 1-deoxy-D-xylulose 5-phosphate
Step 1 of 6: 1-deoxy-D-xylulose 5-phosphate reductoisomerase, gene dxr (xcc-b100_2929), UniProt B0RW72, EC 1.1.1.267
  1-deoxy-D-xylulose 5-phosphate + NADPH + H(+) => 2-C-methyl-D-erythritol 4-phosphate + NADP(+) [RHEA:13717]
  Cofactors: Mg(2+), Mn(2+)
  Evidence for the pathway: by sequence model
Step 2 of 6: 2-C-methyl-D-erythritol 4-phosphate cytidylyltransferase, gene ispD (xcc-b100_2557), UniProt B0RU03, EC 2.7.7.60
  2-C-methyl-D-erythritol 4-phosphate + CTP + H(+) = 4-CDP-2-C-methyl-D-erythritol + diphosphate [RHEA:13429]
  Evidence for the pathway: by sequence model
Step 3 of 6: 4-diphosphocytidyl-2-C-methyl-D-erythritol kinase, gene ispE (xcc-b100_3478), UniProt B0RUA1, EC 2.7.1.148
  4-CDP-2-C-methyl-D-erythritol + ATP = 4-CDP-2-C-methyl-D-erythritol 2-phosphate + ADP + H(+) [RHEA:18437]
  Function: Catalyzes the phosphorylation of the position 2 hydroxy group of 4-diphosphocytidyl-2C-methyl-D-erythritol.
  Evidence for the pathway: by sequence model
Step 4 of 6: 2-C-methyl-D-erythritol 2,4-cyclodiphosphate synthase, gene ispF (xcc-b100_2556), UniProt B0RU02, EC 4.6.1.12
  4-CDP-2-C-methyl-D-erythritol 2-phosphate = 2-C-methyl-D-erythritol 2,4-cyclic diphosphate + CMP [RHEA:23864]
  Cofactors: a divalent metal cation
  Evidence for the pathway: by sequence model
Step 5 of 6: 4-hydroxy-3-methylbut-2-en-1-yl diphosphate synthase (flavodoxin), gene ispG (xcc-b100_2483), UniProt B0RTS9, EC 1.17.7.3
  (2E)-4-hydroxy-3-methylbut-2-enyl diphosphate + oxidized [flavodoxin] + H2O + 2 H(+) = 2-C-methyl-D-erythritol 2,4-cyclic diphosphate + reduced [flavodoxin] [RHEA:43604]
  Cofactors: [4Fe-4S] cluster
  Evidence for the pathway: by sequence model
Step 6 of 6: 4-hydroxy-3-methylbut-2-enyl diphosphate reductase, gene ispH (xcc-b100_3181), UniProt B0RY26, EC 1.17.7.4
  isopentenyl diphosphate + 2 oxidized [2Fe-2S]-[ferredoxin] + H2O = (2E)-4-hydroxy-3-methylbut-2-enyl diphosphate + 2 reduced [2Fe-2S]-[ferredoxin] + 2 H(+) [RHEA:24488]
  dimethylallyl diphosphate + 2 oxidized [2Fe-2S]-[ferredoxin] + H2O = (2E)-4-hydroxy-3-methylbut-2-enyl diphosphate + 2 reduced [2Fe-2S]-[ferredoxin] + 2 H(+) [RHEA:24825]
  Cofactors: [4Fe-4S] cluster
  Function: Catalyzes the conversion of 1-hydroxy-2-methyl-2-(E)-butenyl 4-diphosphate (HMBPP) into a mixture of isopentenyl diphosphate (IPP) and dimethylallyl diphosphate (DMAPP). Acts in the terminal step of the DOXP/MEP pathway for isoprenoid precursor biosynthesis.
  Evidence for the pathway: by sequence model
